MTIF3 (Homo sapiens): relations recorded in Comparative Toxicogenomics Database
Gene-to-gene relations here were derived automatically, often by joining two papers through a shared chemical. They need not mean that one gene acts on the other.

MTIF3 has its state changed by ABCB1 [PMID 25728017, 28903495]; ALAD [PMID 16341691, 19515364, 20510440, 28903495, 30025905, 30081045]; ALDH2 [PMID 28212632, 28903495]; BACH1 [PMID 28903495, 36096218]; GCLM [PMID 25728017, 28903495]; GSTT1 [PMID 25728017, 28903495]; HECTD4 [PMID 28212632, 28903495]; MT2A [PMID 22005883, 28903495]; MYL2 [PMID 28212632, 28903495]; SLC11A2 [PMID 25483413, 28903495]; SLC4A7 [PMID 17687451, 28903495]; STIM1 [PMID 24953315, 28903495]; TRPC1 [PMID 24953315, 28903495]; VDR [PMID 19515364, 20692022, 23433214, 28903495].
MTIF3 is affected by 17beta-estradiol [PMID 23019147]; 2-methylcholine [PMID 21179406]; 5-aza-2'-deoxycytidine [PMID 23300844]; CGP 52608 [PMID 28238834]; benzo[a]pyrene [PMID 27901495]; cisplatin [PMID 23300844, 27392435]; copper(II) sulfate [PMID 19549813]; dicrotophos [PMID 28302478]; doxorubicin [PMID 29803840]; hydrogen peroxide [PMID 18951874]; isobutanol [PMID 29432896]; lead(0) [PMID 28903495]; methotrexate [PMID 24449571]; paracetamol [PMID 25704631]; quercetin [PMID 21632981]; sunitinib [PMID 31533062]; temozolomide [PMID 31758290]; theophylline [PMID 18951874]; valproic acid [PMID 25979313].
MTIF3 is in a complex with RORA.